2-hydroxybutanoate + NADP(+) = 2-oxobutanoate + NADPH + H(+)
Rhea reaction RHEA:52608

Left side:
- 2-hydroxybutanoate [2-hydroxybutyrate]: CHEBI:64552; formula C4H7O3, charge -1; SMILES CCC(O)C(=O)[O-]
- NADP(+) [NADP(3−)]: CHEBI:58349; formula C21H25N7O17P3, charge -3; SMILES NC(=O)c1ccc[n+]([C@@H]2O[C@H](COP(=O)([O-])OP(=O)([O-])OC[C@H]3O[C@@H](n4cnc5c(N)ncnc54)[C@H](OP(=O)([O-])[O-])[C@@H]3O)[C@@H](O)[C@H]2O)c1
Right side:
- 2-oxobutanoate: CHEBI:16763; formula C4H5O3, charge -1; SMILES CCC(=O)C(=O)[O-]
- NADPH [NADPH(4−)]: CHEBI:57783; formula C21H26N7O17P3, charge -4; SMILES NC(=O)C1=CN([C@@H]2O[C@H](COP(=O)([O-])OP(=O)([O-])OC[C@H]3O[C@@H](n4cnc5c(N)ncnc54)[C@H](OP(=O)([O-])[O-])[C@@H]3O)[C@@H](O)[C@H]2O)C=CC1
- H(+) [hydron]: CHEBI:15378; formula H, charge 1; SMILES [H+]
Reaction SMILES (left to right): CCC(O)C(=O)[O-].NC(=O)C1=CC=C[N+]([C@@H]2O[C@H](COP(=O)([O-])OP(=O)([O-])OC[C@H]3O[C@@H](N4C=NC5=C4N=CN=C5N)[C@H](OP(=O)([O-])[O-])[C@@H]3O)[C@@H](O)[C@H]2O)=C1>>CCC(=O)C(=O)[O-].NC(=O)C1=CN([C@@H]2O[C@H](COP(=O)([O-])OP(=O)([O-])OC[C@H]3O[C@@H](N4C=NC5=C4N=CN=C5N)[C@H](OP(=O)([O-])[O-])[C@@H]3O)[C@@H](O)[C@H]2O)C=CC1.[H+]
Status: approved, chemically balanced.
General form of 1 reaction(s):
- (2R)-hydroxybutanoate + NADP(+) = 2-oxobutanoate + NADPH + H(+) (RHEA:83043)

Enzymes curated in Swiss-Prot (1 proteins, 1 organisms):
- Escherichia coli (strain K12): hcxA, Hydroxycarboxylate dehydrogenase A (P45579; experimental; PMID:27941785)

Literature: PMID:27941785
